One carbon pool by folate in Rhodotorula toruloides
Subsystem of rhto, a genome-scale metabolic model of Rhodotorula toruloides. It holds 25 reactions and 18 genes.

- 5-formyltetrahydrofolic acid + ATP => 5,10-methenyl-THF + ADP + phosphate in the cytoplasm. 5-formethyltetrahydrofolate cyclo-ligase (EC 6.3.3.2), encoded by RHTO_04964. Included by getModelFromHomology
- 5,10-methenyl-THF + H2O <=> 10-formyl-THF + H+ in the cytoplasm. methenyltetrahydrofolate cyclohydrolase (EC 1.5.1.5, 3.5.4.9, 6.3.4.3), encoded by RHTO_02988. Included by getModelFromHomology
- 10-formyl-THF + 5-phospho-ribosyl-glycineamide => 5'-phosphoribosyl-N-formylglycineamide + H+ + THF in the cytoplasm. glycinamide ribotide transformylase (EC 2.1.2.2), encoded by RHTO_01888. Included by getModelFromHomology
- ATP + formate + THF => 10-formyl-THF + ADP + phosphate in the cytoplasm. formate-tetrahydrofolate ligase (EC 1.5.1.5, 3.5.4.9, 6.3.4.3), encoded by RHTO_02988. Included by getModelFromHomology
- 10-formyl-THF + AICAR <=> phosphoribosyl-formamido-carboxamide + THF in the cytoplasm. phosphoribosylaminoimidazolecarboxamide formyltransferase (EC 2.1.2.3, 3.5.4.10), encoded by RHTO_04819. Included by getModelFromHomology
- phosphoribosyl-formamido-carboxamide <=> H2O + IMP in the cytoplasm. inosine monophosphate cyclohydrolase (EC 2.1.2.3, 3.5.4.10), encoded by RHTO_04819. Included by getModelFromHomology
- L-serine + THF <=> 5,10-methylenetetrahydrofolate + H2O + L-glycine in the cytoplasm. glycine hydroxymethyltransferase (EC 2.1.2.1), encoded by RHTO_04131. Included by getModelFromHomology
- 5,10-methylenetetrahydrofolate + 2 H+ + NADPH => 5-methyltetrahydrofolate + NADP(+) in the cytoplasm. 5,10-methylenetetrahydrofolate reductase (NADPH) (EC 1.5.1.20), encoded by RHTO_03105 or RHTO_04196. Included by getModelFromHomology
- 5,10-methylenetetrahydrofolate + NADP(+) <=> 5,10-methenyl-THF + NADPH in the cytoplasm. methylenetetrahydrofolate dehydrogenase (NADP) (EC 1.5.1.5, 3.5.4.9, 6.3.4.3), encoded by RHTO_02988. Included by getModelFromHomology
- 5,10-methylenetetrahydrofolate + NAD => 5,10-methenyl-THF + NADH in the cytoplasm. methylenetetrahydrofolate dehydrogenase (NAD) (EC 1.5.1.15), encoded by RHTO_05024. Included by getModelFromHomology
- 5,10-methylenetetrahydrofolate + dUMP => dihydrofolic acid + dTMP in the cytoplasm. thymidylate synthase (EC 2.1.1.45), encoded by RHTO_07482 or RHTO_07483. Included by getModelFromHomology
- dihydrofolic acid + H+ + NADPH => NADP(+) + THF in the cytoplasm. dihydrofolate reductase (EC 1.5.1.3), encoded by RHTO_02268. Included by getModelFromHomology
- dihydrofolic acid + H+ + NADPH => NADP(+) + THF in the mitochondrion. dihydrofolate reductase (EC 1.5.1.3), encoded by RHTO_02268. Included by getModelFromHomology
- 5,10-methylenetetrahydrofolate + NADP(+) <=> 5,10-methenyl-THF + NADPH in the mitochondrion. methylenetetrahydrofolate dehydrogenase (NADP) (EC 1.5.1.5, 3.5.4.9, 6.3.4.3), encoded by RHTO_02988. Included by getModelFromHomology
- 5,10-methenyl-THF + H2O <=> 10-formyl-THF + H+ in the mitochondrion. methenyltetrahydrifikate cyclohydrolase (EC 1.5.1.5, 3.5.4.9, 6.3.4.3), encoded by RHTO_02988. Included by getModelFromHomology
- ATP + formate + THF <=> 10-formyl-THF + ADP + phosphate in the mitochondrion. formate-tetrahydrofolate ligase (EC 1.5.1.5, 3.5.4.9, 6.3.4.3), encoded by RHTO_02988. Included by getModelFromHomology
- 5,10-methenyl-THF + H2O => 5-formyltetrahydrofolic acid + H+ in the mitochondrion. tetrahydrofolate aminomethyltransferase (EC 1.4.4.2, 1.8.1.4, 2.1.2.10), encoded by RHTO_02808 and RHTO_01709 and RHTO_07893 and RHTO_06925. Included by getModelFromHomology
- L-glycine + NAD + THF => 5,10-methylenetetrahydrofolate + ammonium + CO2 + NADH in the mitochondrion. glycine cleavage system (EC 1.4.4.2, 1.8.1.4, 2.1.2.10), encoded by RHTO_02808 and RHTO_01709 and RHTO_07893 and RHTO_06925. Included by getModelFromHomology
- L-serine + THF <=> 5,10-methylenetetrahydrofolate + H2O + L-glycine in the mitochondrion. glycine hydroxymethyltransferase (EC 2.1.2.1), encoded by RHTO_04131. Included by getModelFromHomology
- H+ + L-glycine + lipoamide => CO2 + S(8)-aminomethyldihydrolipoamide in the mitochondrion. glycine-cleavage complex (lipoamide) (EC 1.4.4.2, 1.8.1.4, 2.1.2.10), encoded by RHTO_02808 and RHTO_01709 and RHTO_07893 and RHTO_06925. Included by getModelFromHomology
- S(8)-aminomethyldihydrolipoamide + THF => 5,10-methylenetetrahydrofolate + ammonium + dihydrolipoamide in the mitochondrion. glycine-cleavage system (lipoamide) (EC 1.4.4.2, 1.8.1.4, 2.1.2.10), encoded by RHTO_02808 and RHTO_01709 and RHTO_07893 and RHTO_06925. Included by getModelFromHomology
- dihydrolipoamide + NAD => H+ + lipoamide + NADH in the mitochondrion. glycine-cleavage complex (lipoamide) (EC 1.2.4.2, 1.4.4.2, 1.8.1.4, 2.1.2.10, 2.3.1.61), encoded by (RHTO_02312 and RHTO_07893 and RHTO_04225) or (RHTO_02312 and RHTO_07893 and RHTO_07860) or (RHTO_02808 and RHTO_01709 and RHTO_07893 and RHTO_06925) or RHTO_07860. Included by getModelFromHomology
- H+ + L-glycine + lipoylprotein => CO2 + S(8)-aminomethyldihydrolipoylprotein in the mitochondrion. glycine-cleavage complex (lipoylprotein) (EC 1.4.4.2, 1.8.1.4, 2.1.2.10), encoded by RHTO_02808 and RHTO_01709 and RHTO_07893 and RHTO_06925. Included by getModelFromHomology
- S(8)-aminomethyldihydrolipoylprotein + THF => 5,10-methylenetetrahydrofolate + ammonium + dihydrolipoylprotein in the mitochondrion. glycine-cleavage complex (lipoylprotein) (EC 1.4.4.2, 1.8.1.4, 2.1.2.10), encoded by RHTO_02808 and RHTO_01709 and RHTO_07893 and RHTO_06925. Included by getModelFromHomology
- dihydrolipoylprotein + NAD => H+ + lipoylprotein + NADH in the mitochondrion. glycine-cleavage complex (lipoylprotein) (EC 1.4.4.2, 1.8.1.4, 2.1.2.10), encoded by RHTO_02808 and RHTO_01709 and RHTO_07893 and RHTO_06925. Included by getModelFromHomology

Genes: RHTO_03105, RHTO_04196, RHTO_04964, RHTO_02268, RHTO_02988, RHTO_01888, RHTO_02808, RHTO_01709, RHTO_07893, RHTO_06925, RHTO_04131, RHTO_02312, RHTO_04225, RHTO_07860, RHTO_04819, RHTO_05024, RHTO_07482, RHTO_07483